Comparative metabolic pathway analysis
Malate enhances survival of zebrafish against Vibrio alginolyticus infection in the same manner as taurine. Man-Jun Yang, et al. Virulence. 2020;11(1):349-364. PMC7199751, F4

Comparative metabolic pathway analysis. (a) Analysis of the metabolic profiles resulting from D. rerio injected by 70 μg malic acid provides a better insight into the effects of 90 significant metabolites (p < 0.01). Based on the KEGG compound (http://www.kegg.jp/kegg/compound/), metabolic network pathways in D. rerio are further analyzed with iPath2.0 (http://pathways.embl.de/iPath2.cgi). Red and blue lines represent increase and decrease in the malic acid group, respectively. (b) The activity of a-ketoglutaric dehydrogenase (KGDH) and succinate dehydrogenase (SDH). Twenty zebrafish spleens were collected in each group. Five were pooled as a sample, yielding four biological repeats for analysis of enzyme activity. Samples were collected in 24 h after the injection of malate for 3 days. Results (b) are displayed as mean ± SEM, and significant differences are identified (*p < 0.05, **p < 0.01) as determined by two-tailed Student’s t-test.
